G-gamma proteins (Heterotrimeric G proteins, gamma subunits)
Signalling relations curated in SPIKE. Organism: Homo sapiens.

- Family with members: GNG10, GNG2, GNG11, GNG3, GNG4, GNG7, GNG8, GNG5, GNG12, GNG13, GNGT2, GNGT1
- Member of: G beta gamma/C  (complex)